A KEGG ortholog group

## Pathways
  Two-component system (map02020)
  Biofilm formation - Pseudomonas aeruginosa (map02025)

## Functional classification
  KEGG Orthology (KO) > Brite Hierarchies > Protein families: signaling and cellular processes > Two-component system
  Two-component system > Other families > SagS-HptB-HsbR (swarming activity and biofilm formation)

This ortholog is histidine phosphotransfer protein HptB.
KEGG ortholog K20976
Symbol: hptB

## Genes in model organisms
  Pseudomonas aeruginosa PAO1: PA3345

## Cross-references
  COG: COG2198

## References
  Hsu JL et al. Characterization of the histidine-containing phosphotransfer protein B-mediated multistep phosphorelay system in Pseudomonas aeruginosa PAO1. J Biol Chem 283:9933-44 (2008) doi:10.1074/jbc.M708836200
